MNXR147592: trans-cinnamate,[reduced NADPH---hemoprotein reductase]:oxygen oxidoreductase (4-hydroxylating)

Reaction: (E)-4-coumarate (MNXM1370019) + [Oxidized NADPH---hemoprotein reductase] (MNXM729103) + H2O (WATER) = (E)-cinnamate (MNXM1371727) + [Reduced NADPH---hemoprotein reductase] (MNXM728239) + O2 (MNXM735438)
Not balanced or not checked.
EC numbers: 1.14.14.91 (trans-cinnamate 4-monooxygenase)

The same reaction in each source database:
- KEGG R02253 (trans-cinnamate,[reduced NADPH---hemoprotein reductase]:oxygen oxidoreductase (4-hydroxylating)): trans-Cinnamate + [Reduced NADPH---hemoprotein reductase] + Oxygen <=> 4-Coumarate + [Oxidized NADPH---hemoprotein reductase] + H2O
